MNXR183750: toluene methyl-monooxygenase

Reaction: 2 H(+) (MNXM1) + 2 Reduced-ferredoxins (MNXM681091) + O2 (MNXM735438) + 3-chlorotoluene (MNXM9995) = 2 Oxidized-ferredoxins (MNXM588581) + (3-Chlorophenyl)methanol (MNXM8104) + H2O (WATER)
Mass and charge balanced.
EC numbers: 1.14.15.26 (toluene methyl-monooxygenase)

The same reaction in each source database:
- ModelSEED rxn40934: O2 + 2 H+ + 1-chloro-3-methylbenzene + 2 Reduced-ferredoxins = H2O + 3-chlorobenzyl alcohol + 2 Oxidized-ferredoxins
